Complex: Cytochrome bc1-complex (EC 1.10.2.2), mitochondrial
Species: Bos taurus
Database: CORUM
Description: The bovine heart mitochondrial cytochrome bc1 complex is a dimer, with each monomer consisting of 11 different subunits.Only 10 subunits are displayed, since subunit V (Rieske iron sulfur protein = P13272) contains subunit IX (=precursor of subunit V, compare PMID:8386158).
Synonyms: Complex III; Cytochrome reductase; Ubiquinol:cytochrome c oxidoreductase; respiratory chain complex III
Functions: hydrogen transport; respiratory electron transport chain; mitochondrial inner membrane; oxidative phosphorylation; aerobic respiration
Cell line: heart muscle
Purification: x-ray crystallography
Reference: PMID 9651245

Subunits (10):
- CYC1 (cytochrome c1): Cytochrome c1, heme protein, mitochondrial
- CYTB (cytochrome b): Cytochrome b
- UQCR10 (ubiquinol-cytochrome c reductase, complex III subunit X): Cytochrome b-c1 complex subunit 9
- UQCR11 (ubiquinol-cytochrome c reductase, complex III subunit XI): Cytochrome b-c1 complex subunit 10
- UQCRB (ubiquinol-cytochrome c reductase binding protein): Cytochrome b-c1 complex subunit 7
- UQCRC1 (ubiquinol-cytochrome c reductase core protein 1): Cytochrome b-c1 complex subunit 1, mitochondrial
- UQCRC2 (ubiquinol-cytochrome c reductase core protein 2): Cytochrome b-c1 complex subunit 2, mitochondrial
- UQCRFS1 (ubiquinol-cytochrome c reductase, Rieske iron-sulfur polypeptide 1): Cytochrome b-c1 complex subunit Rieske, mitochondrial
- UQCRH (ubiquinol-cytochrome c reductase hinge protein): Cytochrome b-c1 complex subunit 6, mitochondrial
- UQCRQ (ubiquinol-cytochrome c reductase complex III subunit VII): Cytochrome b-c1 complex subunit 8
